Complex: HOPS tethering complex
Organism: Saccharomyces cerevisiae S288C
Complex Portal accession: CPX-1625
Also called: Homotypic fusion and vacuole protein sorting complex; class C vacuolar protein sorting complex; Vps complex; vacuolar assembly complex

Multisubunit tethering complex involved in endo-lysosomal vesicle trafficking and lysosome biogenesis by cross-linking two membranes, and facilitating the formation of a SNARE complex during fusion. Required for the delivery of vacuolar proteins and homotypic fusion of vacuoles and controls the clearance of late endosomes and autophagosomes during heterophagy and autophagy through promoting fusion of these vesicles with the vacuole Controls homotypic vacuole-vacuole fusion by regulating vesicle docking to the vacuole through its interaction with soluble SNAREs (CPX-1887), the GTP-bound form of the Rab protein YPT7 (P32939) and phosphoinositides. HOPS indirectly facilitates trans-SNARE complex formation by tethering membranes then protects newly formed trans-SNARE complexes from disassembly by SEC17/SEC18 (P32602/P18759). Reduces the levels of noncanonical trans-SNARE complexes formed during fusion, and further reduces the capacity of these mismatched complexes to undergo fusion. HOPS function is regulated through phosphorylation of its VPS41 subunit by YCK3 which lowers its affinity for vacuolar lipids.

Gene Ontology: vacuole fusion, non-autophagic (GO:0042144); HOPS complex (GO:0030897); vesicle tethering (GO:0099022)

Components:
PEP5 (E3 ubiquitin-protein ligase PEP5, UniProt P12868)
VPS33 (Vacuolar protein sorting-associated protein 33, UniProt P20795)
PEP3 (Vacuolar membrane protein PEP3, UniProt P27801)
VPS41 (Vacuolar protein sorting-associated protein 41, UniProt P38959)
VPS16 (Vacuolar protein sorting-associated protein 16, UniProt Q03308)
VAM6 (Vacuolar morphogenesis protein 6, UniProt Q07468)

Evidence: physical interaction evidence used in manual assertion (ECO:0000353); intact:EBI-618548
References: PMID 19272020, PMID 20521906